cholesterol + 2 reduced [NADPH--hemoprotein reductase] + 2 O2 = (16S,22S)-dihydroxycholesterol + 2 oxidized [NADPH--hemoprotein reductase] + 2 H2O + 2 H(+)
Rhea reaction RHEA:72191

Left side:
- cholesterol: CHEBI:16113; formula C27H46O, charge 0; SMILES CC(C)CCC[C@@H](C)[C@H]1CC[C@H]2[C@@H]3CC=C4C[C@@H](O)CC[C@]4(C)[C@H]3CC[C@]12C
- 2 x reduced [NADPH--hemoprotein reductase]: GENERIC:11964; reactive part FMNH2 (CHEBI:57618)
- 2 x O2 [dioxygen]: CHEBI:15379; formula O2, charge 0; SMILES O=O
Right side:
- (16S,22S)-dihydroxycholesterol: CHEBI:191938; formula C27H46O3, charge 0; SMILES CC(C)CC[C@H](O)[C@@H](C)[C@H]1[C@@H](O)C[C@H]2[C@@H]3CC=C4C[C@@H](O)CC[C@]4(C)[C@H]3CC[C@]12C
- 2 x oxidized [NADPH--hemoprotein reductase]: GENERIC:11965; reactive part FMN (CHEBI:58210)
- 2 x H2O [water]: CHEBI:15377; formula H2O, charge 0; SMILES O
- 2 x H(+) [hydron]: CHEBI:15378; formula H, charge 1; SMILES [H+]
Reaction SMILES (left to right): [H][C@@]12C/C=C3/C[C@@H](O)CC[C@]3(C)[C@@]1([H])CC[C@@]1(C)[C@@]2([H])CC[C@]1([H])[C@H](C)CCCC(C)C.CC1=C(C)C=C2C(=C1)NC1=C(NC(=O)NC1=O)N2C[C@H](O)[C@H](O)[C@H](O)COP(=O)([O-])[O-].CC1=C(C)C=C2C(=C1)NC1=C(NC(=O)NC1=O)N2C[C@H](O)[C@H](O)[C@H](O)COP(=O)([O-])[O-].O=O.O=O>>[H][C@]1([C@H](C)[C@@H](O)CCC(C)C)[C@@H](O)C[C@@]2([H])[C@]3([H])C/C=C4/C[C@@H](O)CC[C@]4(C)[C@@]3([H])CC[C@]12C.CC1=C(C)C=C2C(=C1)/N=C1/C(=O)[N-]C(=O)N=C1N2C[C@H](O)[C@H](O)[C@H](O)COP(=O)([O-])[O-].CC1=C(C)C=C2C(=C1)/N=C1/C(=O)[N-]C(=O)N=C1N2C[C@H](O)[C@H](O)[C@H](O)COP(=O)([O-])[O-].[H]O[H].[H]O[H].[H+].[H+]
Status: approved, chemically balanced.

Enzymes curated in Swiss-Prot (1 proteins, 1 organisms):
- Paris polyphylla (Love apple) (Daiswa polyphylla): CYP90G4, Cholesterol 16,22-dihydroxylase CYP90G4 (A0A517FNC5; physiological direction left-to-right; experimental; PMID:31324795)

Literature: PMID:31324795
